AMP biosynthesis via de novo pathway in Caulobacter sp. (strain K31)

Class: Purine metabolism

Sub-pathway: AMP from IMP
Step 1 of 2: Adenylosuccinate synthetase, gene purA (Caul_0658), UniProt B0T890, EC 6.3.4.4
  IMP + L-aspartate + GTP = N(6)-(1,2-dicarboxyethyl)-AMP + GDP + phosphate + 2 H(+) [RHEA:15753]
  Cofactors: Mg(2+)
  Location: Cytoplasm
  Evidence for the pathway: by sequence model
